Organism: Homo sapiens
Source: UniProt family, family

Members (6):
AMY1A, AMY1B, AMY1C, AMY2A, AMY2B, GBE1

Category: Glycosyl hydrolase 13